Pathway figure: Roundabout signaling pathway involved in the pathogenesis of COPD by integrative bioinformatics analysis
Paper: Roundabout signaling pathway involved in the pathogenesis of COPD by integrative bioinformatics analysis. Yuan-Zhen Lin, et al. Int J Chron Obstruct Pulmon Dis. 2019;14:2145-2162. PMC6756575, F4
Automatic matches of the figure's words to Homo sapiens gene names (unchecked): CD19, NPY1R, CCL19, CSF3, CD86, IL6, C5AR1, MMP1, CXCL13, GNG13, ANGPT1, CXCL8, MMP9, SPP1, POSTN, P2RY14, HMOX1, THBS1

Caption: The 20 top hub genes in PPI network.Notes: The diamond icon represents the downregulated hub genes, the circle icon represents the upregulated hub genes, the size of the icon represents the strength of nodes that interact with other genes, lines represent the interaction of proteins between genes.Abbreviation: PPI, protein–protein interaction.
